FBL (fibrillarin rRNA 2'-O-methyltransferase)
Homo sapiens, PhosphoSitePlus regulatory sites

Protein type: EC 2.1.1.-; METHYLTRANSFERASE; Methyltransferase; Nucleolus; RNA processing; RNA-binding
UniProt: P22087

Modified sites with a known effect (4):
- K102 acetylation: GVFICRGkEDALVTK | domain Fibrillarin | function: molecular association, regulation; methylation | process: transcription, inhibited | protein binding: H2A.1 (disrupted) | other binding: DNA (disrupted) | note: inhibits H4 methylation | PMID 30540930
- K121 acetylation: GESVYGEkRVSISEG | domain Fibrillarin | function: molecular association, regulation; methylation | process: transcription, inhibited | protein binding: H2A.1 (disrupted) | other binding: DNA (disrupted) | note: inhibits H4 methylation | PMID 30540930
- K205 acetylation: RDLINLAkKRTNIIP | domain Fibrillarin | function: molecular association, regulation; methylation | process: transcription, inhibited | protein binding: H2A.1 (disrupted) | other binding: DNA (disrupted) | note: inhibits H4 methylation | PMID 30540930
- K206 acetylation: DLINLAKkRTNIIPV | domain Fibrillarin | function: molecular association, regulation; methylation | process: transcription, inhibited | protein binding: H2A.1 (disrupted) | other binding: DNA (disrupted) | note: inhibits H4 methylation | PMID 30540930
